STAT3 roles in viral infection: antiviral or proviral?
STAT3 roles in viral infection: antiviral or proviral?. Zhangmei Chang, et al. Future Virol. 2018 Aug;13(8):557-574. PMC7079998, F3

The viruses mainly modulate STAT3 signaling through the IL-6/IL-6R/gp130/JAKs cascade. STAT3 signaling, sometimes triggered by other cytokines, growth factor and tyrosine kinase, are also modified by several viruses. Furthermore, the downstream components of the IL-6/STAT3 cascade can interact with the Ras/Raf/MEK/MAPKs and PI3K/Akt/mTOR pathways. The details about how the viruses regulate STAT3 signaling can be seen in the main text. Main pathways modified by the viruses are indicated with the bold arrow; the broken line indicates that the effects are mainly mediated by in an indirect way. The HBV- and HCV-induced effects on STAT3 signaling are specifically indicated in the red and orange colors, respectively.ER: Endoplasmic reticulum; Mt: Mitochondria; RABV: Rabies virus; ROS: Reactive oxygen species; RSV: Reproductive and respiratory syndrome virus; SOCS: Suppressor of cytokine signaling; TF: Transcription factor; TMEV: Theiler's murine encephalomyelitis virus.

Possible Homo sapiens genes, matched automatically to the figure's text: EGFR, SOCS3, STAT3, SRC, MTOR, MIR21
Possible Mus musculus genes, matched automatically to the figure's text: Egfr, Socs3, ras, Stat3, Src, Mtor, ap, Apk, Os
